Data on one enzyme class from the literature (BRENDA) (part 3 of 4)
Reaction: [protein]-3-O-(N-acetyl-beta-D-glucosaminyl)-L-serine + H2O = [protein]-L-serine + N-acetyl-D-glucosamine

KM (continued):
- 1.24 mM for 4-nitrophenyl N-acetyl-beta-D-glucosaminide (in the liver of rats treated with GlcN); Rattus norvegicus [Duran-Reyes 2010]
- 1.29 mM for 4-nitrophenyl N-acetyl-beta-D-glucosaminide (compared to the control, liver of rats treated with saline); Rattus norvegicus [Duran-Reyes 2010]
- 1.4 mM for 4-methylumbelliferyl N-acetyl-beta-D-glucosaminide (D174A mutant (pH 7.4)); Homo sapiens [Cetinbas 2006]
- 1.4 mM for 4-nitrophenyl N-acetyl-beta-D-glucosaminide (D174A mutant (pH 7.4)); Homo sapiens [Cetinbas 2006]
- 1.4 mM for 4-nitrophenyl N-acetyl-beta-D-glucosaminide (D175A mutant); Mus musculus [Toleman 2006]
- 1.4 mM for 4-nitrophenyl N-acetyl-beta-D-thioglucosaminide; Bacteroides thetaiotaomicron [Dennis 2006]
- 1.47 mM for 4-nitrophenyl N-acetyl-beta-D-glucosaminide (D242N mutant); Bacteroides thetaiotaomicron [Dennis 2006]
- 1.5 mM for 4-nitrophenyl N-acetyl-beta-D-glucosaminide; Homo sapiens [Cetinbas 2006]
- 1.5 mM for N-acetyl-beta-D-glucosamine (for OGA-FL); Homo sapiens [Macauley 2009]
- 1.51 mM for 4-nitrophenyl N-acetyl-beta-D-glucosaminide (in the muscels of rats treated with GlcN); Rattus norvegicus [Duran-Reyes 2010]
- 2.1 mM for 4-nitrophenyl N-acetyl-beta-D-glucosaminide (truncated enzyme OGA14-400, pH and temperature not specified in the publication); Homo sapiens [Elsen 2017]
- 2.1 mM for fluorescein di(N-acetyl-beta-D-glucosaminide) (splice variant (v-O-GlcNAcase)); Homo sapiens [Kim 2006]
- 2.5-5 mM for 4-nitrophenyl-beta-D-GlcNAc; Rattus norvegicus [Dong 1994]
- 3.6 mM for N-acetyl-beta-D-glucosamine (an inhibitor of OGA-NV); Homo sapiens [Macauley 2009]
- 36 mM for 4-nitrophenyl N-acetyl-beta-D-glucosaminide (N372A mutant); Bacteroides thetaiotaomicron [Dennis 2006]
- 4 mM for 4-nitrophenyl N-acetyl-beta-D-glucosaminide (truncated enzyme OGA14-341, pH and temperature not specified in the publication); Homo sapiens [Elsen 2017]
- 4.4 mM for 4-nitrophenyl N-acetyl-beta-D-glucosaminide (D242A mutant); Bacteroides thetaiotaomicron [Dennis 2006]

kcat:
- 0.0013 s-1 for 4-methylumbelliferyl N-acetyl-beta-D-glucosaminide (D298N mutant); Clostridium perfringens [Rao 2006]
- 0.0025 s-1 for 4-methylumbelliferyl N-acetyl-beta-D-glucosaminide (N396A mutant); Clostridium perfringens [Rao 2006]
- 0.0028 s-1 for 4-methylumbelliferyl N-acetyl-beta-D-glucosaminide (Y335F mutant); Clostridium perfringens [Rao 2006]
- 0.0044 s-1 for 4-methylumbelliferyl N-acetyl-beta-D-glucosaminide (D401A mutant); Clostridium perfringens [Rao 2006]
- 0.0198 s-1 for 4-methylumbelliferyl N-acetyl-beta-D-glucosaminide (D297N mutant); Clostridium perfringens [Rao 2006]
- 0.08 s-1 for 4-nitrophenyl N-acetyl-beta-D-glucosaminide (truncated enzyme OGA14-400, pH and temperature not specified in the publication); Homo sapiens [Elsen 2017]
- 0.1 s-1 for 4-nitrophenyl N-acetyl-beta-D-glucosaminide (truncated enzyme OGA1-662, pH and temperature not specified in the publication); Homo sapiens [Elsen 2017]
- 0.13 s-1 for 4-nitrophenyl N-acetyl-beta-D-glucosaminide (truncated enzyme OGA14-341, pH and temperature not specified in the publication); Homo sapiens [Elsen 2017]
- 0.2 s-1 for 4-nitrophenyl N-acetyl-beta-D-glucosaminide; Clostridium perfringens [Rao 2006]
- 0.2 s-1 for 4-nitrophenyl N-acetyl-beta-D-glucosaminide (truncated enzyme OGA14-400/554-705, pH and temperature not specified in the publication); Homo sapiens [Elsen 2017]
- 1 s-1 for 4-nitrophenyl N-acetyl-beta-D-glucosaminide; Homo sapiens [Wells 2002]
- 1.3 s-1 for fluorescein di(N-acetyl-beta-D-glucosaminide); Homo sapiens [Kim 2006]
- 1.5 s-1 for 4-nitrophenyl N-acetyl-beta-D-glucosaminide (truncated enzyme OGA57-400/544-705, pH and temperature not specified in the publication); Homo sapiens [Elsen 2017]
- 1.8 s-1 for 4-nitrophenyl N-acetyl-beta-D-glucosaminide (full-length enzyme, pH and temperature not specified in the publication); Homo sapiens [Elsen 2017]
- 10.5 s-1 for 4-methylumbelliferyl N-acetyl-beta-D-glucosaminide (wild-type); Clostridium perfringens [Rao 2006]
- 10.5 s-1 for 4-methylumbelliferyl-N-acetyl-beta-D-glucosaminide (wild-type); Clostridium perfringens [Dorfmueller 2009]
- 11 s-1 for 4-methylumbelliferyl N-acetyl-beta-D-glucosaminide (N390A mutant); Clostridium perfringens [Rao 2006]
- 17.3 s-1 for 4-methylumbelliferyl-N-acetyl-beta-D-glucosaminide (V331C mutant); Clostridium perfringens [Dorfmueller 2009]
- 18.6 s-1 for 4-nitrophenyl N-acetyl-beta-D-glucosaminide (D174N mutant); Mus musculus [Toleman 2006]
- 2.1 s-1 for fluorescein di(N-acetyl-beta-D-glucosaminide) (splice variant (v-O-GlcNAcase)); Homo sapiens [Kim 2006]
- 2.3 s-1 for 4-nitrophenyl N-acetyl-beta-D-glucosaminide (D177N mutant); Mus musculus [Toleman 2006]
- 21.7 s-1 for 4-nitrophenyl N-acetyl-beta-D-glucosaminide (C166S mutant); Mus musculus [Toleman 2006]
- 3.4 s-1 for 4-nitrophenyl N-acetyl-beta-D-glucosaminide; Homo sapiens [Kim 2006]
- 4 s-1 for 4-methylumbelliferyl N-acetyl-beta-D-glucosaminide (W490A mutant); Clostridium perfringens [Rao 2006]
- 54.9 s-1 for 4-nitrophenyl N-acetyl-beta-D-glucosaminide (wild-type); Mus musculus [Toleman 2006]
- 6.4 s-1 for 4-nitrophenyl N-acetyl-beta-D-glucosaminide (D175A mutant); Mus musculus [Toleman 2006]
- 65 s-1 for 4-methylumbelliferyl-N-acetyl-beta-D-glucosaminide (W490A mutant); Clostridium perfringens [Dorfmueller 2009]

kcat/KM:
- 0.03 mM-1 s-1 for 4-nitrophenyl N-acetyl-beta-D-glucosaminide (truncated enzyme OGA14-341, pH and temperature not specified in the publication); Homo sapiens [Elsen 2017]
- 0.04 mM-1 s-1 for 4-nitrophenyl N-acetyl-beta-D-glucosaminide (truncated enzyme OGA14-400, pH and temperature not specified in the publication); Homo sapiens [Elsen 2017]
- 0.066 mM-1 s-1 for phenyl 2-deoxy-2-amino-O3,O4,O6-triacetyl-N-butanoyl-beta-D-glucopyranoside; Homo sapiens [Greig 2009]
- 0.0683 mM-1 s-1 for 4-methylumbelliferyl N-acetyl-beta-D-glucosaminide (Y335F mutant); Clostridium perfringens [Rao 2006]
- 0.086 mM-1 s-1 for 4-chlorophenyl 2-deoxy-2-amino-O3,O4,O6-triacetyl-N-butanoyl-beta-D-glucopyranoside; Homo sapiens [Greig 2009]
- 0.088 mM-1 s-1 for methyl 2-deoxy-2-amino-O3,O4,O6-triacetyl-N-fluoroacetyl-beta-D-glucopyranoside; Homo sapiens [Greig 2009]
- 0.098 mM-1 s-1 for 3,4-difluorophenyl 2-deoxy-2-amino-O3,O4,O6-triacetyl-N-butanoyl-beta-D-glucopyranoside; Homo sapiens [Greig 2009]
- 0.107 mM-1 s-1 for 4-chlorophenyl 2-deoxy-2-amino-O3,O4,O6-triacetyl-N-trifluoroacetyl-beta-D-glucopyranoside; Homo sapiens [Greig 2009]
- 0.11 mM-1 s-1 for 4-methoxyphenyl 2-deoxy-2-amino-O3,O4,O6-triacetyl-N-difluoroacetyl-beta-D-glucopyranoside; Homo sapiens [Greig 2009]
- 0.12 mM-1 s-1 for 4-nitrophenyl N-acetyl-beta-D-glucosaminide (truncated enzyme OGA1-662, pH and temperature not specified in the publication); Homo sapiens [Elsen 2017]
- 0.13 mM-1 s-1 for 4-nitrophenyl 2-deoxy-2-amino-O3,O4,O6-triacetyl-N-trifluoroacetyl-beta-D-glucopyranoside; Homo sapiens [Greig 2009]
- 0.15 mM-1 s-1 for 3,4-difluorophenyl 2-deoxy-2-amino-O3,O4,O6-triacetyl-N-trifluoroacetyl-beta-D-glucopyranoside; Homo sapiens [Greig 2009]
- 0.15 mM-1 s-1 for phenyl 2-deoxy-2-amino-O3,O4,O6-triacetyl-N-difluoroacetyl-beta-D-glucopyranoside; Homo sapiens [Greig 2009]
- 0.154 mM-1 s-1 for 3-nitrophenyl 2-deoxy-2-amino-O3,O4,O6-triacetyl-N-butanoyl-beta-D-glucopyranoside; Homo sapiens [Greig 2009]
- 0.192 mM-1 s-1 for 4-methylumbelliferyl N-acetyl-beta-D-glucosaminide (N396A mutant); Clostridium perfringens [Rao 2006]
- 0.197 mM-1 s-1 for 4-nitrophenyl 2-deoxy-2-amino-O3,O4,O6-triacetyl-N-butanoyl-beta-D-glucopyranoside; Homo sapiens [Greig 2009]
- 0.23 mM-1 s-1 for 4-methylumbelliferyl 2-deoxy-2-amino-O3,O4,O6-triacetyl-N-trifluoroacetyl-beta-D-glucopyranoside; Homo sapiens [Greig 2009]
- 0.241 mM-1 s-1 for 4-methylumbelliferyl 2-deoxy-2-amino-O3,O4,O6-triacetyl-N-butanoyl-beta-D-glucopyranoside; Homo sapiens [Greig 2009]
- 0.293 mM-1 s-1 for 4-methylumbelliferyl N-acetyl-beta-D-glucosaminide (D401A mutant); Clostridium perfringens [Rao 2006]
- 0.325 mM-1 s-1 for 4-methylumbelliferyl N-acetyl-beta-D-glucosaminide (D298N mutant); Clostridium perfringens [Rao 2006]
- 0.41 mM-1 s-1 for 4-chloro-3-nitrophenyl 2-deoxy-2-amino-O3,O4,O6-triacetyl-N-trifluoroacetyl-beta-D-glucopyranoside; Homo sapiens [Greig 2009]
- 0.44 mM-1 s-1 for methyl 2-deoxy-2-amino-O3,O4,O6-triacetyl-beta-D-glucopyranoside; Homo sapiens [Greig 2009]
- 0.49 mM-1 s-1 for 3,4-dinitrophenyl 2-deoxy-2-amino-O3,O4,O6-triacetyl-N-trifluoroacetyl-beta-D-glucopyranoside; Homo sapiens [Greig 2009]
- 0.49 mM-1 s-1 for 3-fluoro-4-nitrophenyl 2-deoxy-2-amino-O3,O4,O6-triacetyl-N-trifluoroacetyl-beta-D-glucopyranoside; Homo sapiens [Greig 2009]
- 0.49 mM-1 s-1 for 4-chlorophenyl 2-deoxy-2-amino-O3,O4,O6-triacetyl-N-difluoroacetyl-beta-D-glucopyranoside; Homo sapiens [Greig 2009]
- 0.5 mM-1 s-1 for 4-nitrophenyl 2-deoxy-2-amino-O3,O4,O6-triacetyl-N-difluoroacetyl-beta-D-glucopyranoside; Homo sapiens [Greig 2009]
- 0.68 mM-1 s-1 for 3,4-difluorophenyl 2-deoxy-2-amino-O3,O4,O6-triacetyl-N-difluoroacetyl-beta-D-glucopyranoside; Homo sapiens [Greig 2009]
- 0.73 mM-1 s-1 for 4-methoxyphenyl 2-deoxy-2-amino-O3,O4,O6-triacetyl-N-fluoroacetyl-beta-D-glucopyranoside; Homo sapiens [Greig 2009]
- 0.85 mM-1 s-1 for 4-cyanophenyl 2-deoxy-2-amino-O3,O4,O6-triacetyl-N-trifluoroacetyl-beta-D-glucopyranoside; Homo sapiens [Greig 2009]
- 0.94 mM-1 s-1 for phenyl 2-deoxy-2-amino-O3,O4,O6-triacetyl-N-fluoroacetyl-beta-D-glucopyranoside; Homo sapiens [Greig 2009]
- 1 mM-1 s-1 for fluorescein di(N-acetyl-beta-D-glucosaminide) (splice variant (v-O-GlcNAcase)); Homo sapiens [Kim 2006]
- 1.07 mM-1 s-1 for 4-chlorophenyl 2-deoxy-2-amino-O3,O4,O6-triacetyl-N-fluoroacetyl-beta-D-glucopyranoside; Homo sapiens [Greig 2009]
- 1.11 mM-1 s-1 for 3-fluoro-4-nitrophenyl 2-deoxy-2-amino-O3,O4,O6-triacetyl-N-butanoyl-beta-D-glucopyranoside; Homo sapiens [Greig 2009]
- 1.14 mM-1 s-1 for 4-methylumbelliferyl 2-deoxy-2-amino-O3,O4,O6-triacetyl-N-difluoroacetyl-beta-D-glucopyranoside; Homo sapiens [Greig 2009]
- 1.16 mM-1 s-1 for 3-nitrophenyl 2-deoxy-2-amino-O3,O4,O6-triacetyl-N-trifluoroacetyl-beta-D-glucopyranoside; Homo sapiens [Greig 2009]
- 1.47 mM-1 s-1 for 4-chloro-3-nitrophenyl 2-deoxy-2-amino-O3,O4,O6-triacetyl-N-difluoroacetyl-beta-D-glucopyranoside; Homo sapiens [Greig 2009]
- 1.67 mM-1 s-1 for 3-fluoro-4-nitrophenyl 2-deoxy-2-amino-O3,O4,O6-triacetyl-N-difluoroacetyl-beta-D-glucopyranoside; Homo sapiens [Greig 2009]
- 1.96 mM-1 s-1 for 3-nitrophenyl 2-deoxy-2-amino-O3,O4,O6-triacetyl-N-difluoroacetyl-beta-D-glucopyranoside; Homo sapiens [Greig 2009]
- 10.27 mM-1 s-1 for 4-cyanophenyl 2-deoxy-2-amino-O3,O4,O6-triacetyl-beta-D-glucopyranoside; Homo sapiens [Greig 2009]
- 10.36 mM-1 s-1 for 4-chloro-3-nitrophenyl 2-deoxy-2-amino-O3,O4,O6-triacetyl-beta-D-glucopyranoside; Homo sapiens [Greig 2009]
- 10.61 mM-1 s-1 for 4-methylumbelliferyl 2-deoxy-2-amino-O3,O4,O6-triacetyl-beta-D-glucopyranoside; Homo sapiens [Greig 2009]
- 11 mM-1 s-1 for 4-nitrophenyl N-acetyl-beta-D-glucosaminide (full-length enzyme, pH and temperature not specified in the publication); Homo sapiens [Elsen 2017]
- 11.93 mM-1 s-1 for 3,4-dinitrophenyl 2-deoxy-2-amino-O3,O4,O6-triacetyl-N-difluoroacetyl-beta-D-glucopyranoside; Homo sapiens [Greig 2009]
- 112 mM-1 s-1 for 4-nitrophenyl N-acetyl-beta-D-glucosaminide (wild-type); Mus musculus [Toleman 2006]
- 12.15 mM-1 s-1 for 3-fluoro-4-nitrophenyl 2-deoxy-2-amino-O3,O4,O6-triacetyl-beta-D-glucopyranoside; Homo sapiens [Greig 2009]
- 12.78 mM-1 s-1 for 4-nitrophenyl 2-deoxy-2-amino-O3,O4,O6-triacetyl-beta-D-glucopyranoside; Homo sapiens [Greig 2009]
- 142.9 mM-1 s-1 for 4-methylumbelliferyl N-acetyl-beta-D-glucosaminide (W490A mutant); Clostridium perfringens [Rao 2006]
- 15.3 mM-1 s-1 for fluorescein di(N-acetyl-beta-D-glucosaminide); Homo sapiens [Kim 2006]
- 18.24 mM-1 s-1 for 3,4-dinitrophenyl 2-deoxy-2-amino-O3,O4,O6-triacetyl-N-fluoroacetyl-beta-D-glucopyranoside; Homo sapiens [Greig 2009]
- 19.2 mM-1 s-1 for 4-nitrophenyl N-acetyl-beta-D-glucosaminide (D174N mutant); Mus musculus [Toleman 2006]
- 19.89 mM-1 s-1 for 3,4-dinitrophenyl 2-deoxy-2-amino-O3,O4,O6-triacetyl-beta-D-glucopyranoside; Homo sapiens [Greig 2009]
- 2.07 mM-1 s-1 for 3,4-difluorophenyl 2-deoxy-2-amino-O3,O4,O6-triacetyl-N-fluoroacetyl-beta-D-glucopyranoside; Homo sapiens [Greig 2009]
- 2.17 mM-1 s-1 for 4-cyanophenyl 2-deoxy-2-amino-O3,O4,O6-triacetyl-N-difluoroacetyl-beta-D-glucopyranoside; Homo sapiens [Greig 2009]
- 2.71 mM-1 s-1 for 3-nitrophenyl 2-deoxy-2-amino-O3,O4,O6-triacetyl-N-fluoroacetyl-beta-D-glucopyranoside; Homo sapiens [Greig 2009]
- 2.9 mM-1 s-1 for 4-nitrophenyl N-acetyl-beta-D-glucosaminide (truncated enzyme OGA14-400/554-705, pH and temperature not specified in the publication); Homo sapiens [Elsen 2017]
- 2.95 mM-1 s-1 for 4-nitrophenyl 2-deoxy-2-amino-O3,O4,O6-triacetyl-N-fluoroacetyl-beta-D-glucopyranoside; Homo sapiens [Greig 2009]
- 3.09 mM-1 s-1 for 4-nitrophenyl N-acetyl-beta-D-glucosaminide; Homo sapiens [Kim 2006]
- 3548 mM-1 s-1 for 4-methylumbelliferyl N-acetyl-beta-D-glucosaminide (N390A mutant); Clostridium perfringens [Rao 2006]
- 3620 mM-1 s-1 for 4-methylumbelliferyl N-acetyl-beta-D-glucosaminide (wild-type); Clostridium perfringens [Rao 2006]
- 37 mM-1 s-1 for 4-nitrophenyl N-acetyl-beta-D-glucosaminide (truncated enzyme OGA57-400/544-705, pH and temperature not specified in the publication); Homo sapiens [Elsen 2017]
- 4.51 mM-1 s-1 for 4-cyanophenyl 2-deoxy-2-amino-O3,O4,O6-triacetyl-N-fluoroacetyl-beta-D-glucopyranoside; Homo sapiens [Greig 2009]
- 4.6 mM-1 s-1 for 4-nitrophenyl N-acetyl-beta-D-glucosaminide (D175A mutant); Mus musculus [Toleman 2006]
- 4.81 mM-1 s-1 for 4-chloro-3-nitrophenyl 2-deoxy-2-amino-O3,O4,O6-triacetyl-N-fluoroacetyl-beta-D-glucopyranoside; Homo sapiens [Greig 2009]
- 47.2 mM-1 s-1 for 4-nitrophenyl N-acetyl-beta-D-glucosaminide (C166S mutant); Mus musculus [Toleman 2006]
- 5.04 mM-1 s-1 for 4-methoxyphenyl 2-deoxy-2-amino-O3,O4,O6-triacetyl-beta-D-glucopyranoside; Homo sapiens [Greig 2009]
- 5.41 mM-1 s-1 for 4-methylumbelliferyl 2-deoxy-2-amino-O3,O4,O6-triacetyl-N-fluoroacetyl-beta-D-glucopyranoside; Homo sapiens [Greig 2009]
- 5.82 mM-1 s-1 for phenyl 2-deoxy-2-amino-O3,O4,O6-triacetyl-beta-D-glucopyranoside; Homo sapiens [Greig 2009]
- 6.6 mM-1 s-1 for 4-methylumbelliferyl N-acetyl-beta-D-glucosaminide (D297N mutant); Clostridium perfringens [Rao 2006]
- 6.69 mM-1 s-1 for 4-chlorophenyl 2-deoxy-2-amino-O3,O4,O6-triacetyl-beta-D-glucopyranoside; Homo sapiens [Greig 2009]
- 6.84 mM-1 s-1 for 3,4-difluorophenyl 2-deoxy-2-amino-O3,O4,O6-triacetyl-beta-D-glucopyranoside; Homo sapiens [Greig 2009]
- 7.67 mM-1 s-1 for 3-fluoro-4-nitrophenyl 2-deoxy-2-amino-O3,O4,O6-triacetyl-N-fluoroacetyl-beta-D-glucopyranoside; Homo sapiens [Greig 2009]
- 8.49 mM-1 s-1 for 3-nitrophenyl 2-deoxy-2-amino-O3,O4,O6-triacetyl-beta-D-glucopyranoside; Homo sapiens [Greig 2009]
- 8.59 mM-1 s-1 for 3,4-dinitrophenyl 2-deoxy-2-amino-O3,O4,O6-triacetyl-N-butanoyl-beta-D-glucopyranoside; Homo sapiens [Greig 2009]
- 8.8 mM-1 s-1 for 4-nitrophenyl N-acetyl-beta-D-glucosaminide (D177N mutant); Mus musculus [Toleman 2006]

Specific activity:
- in the rats treated with GlcN, muscle O-GlcNAcase activity diminished (0.28 vs. 0.36 nmol of p-nitrophenyl/mg protein/min); Rattus norvegicus [Duran-Reyes 2010]
- last purification step: 13046.67 unit/mg. One unit is the amount of enzyme required to catalyze the release of 4-nitrophenyl from 1 mmol of 4-nitrophenylGlcNAc/min at 37°C; Rattus norvegicus [Dong 1994]
- 0.78 µmol/min/mg (fluorescein di(N-acetyl-beta-D-glucosaminide) as a substrate); Homo sapiens [Kim 2006]
- 1.68 µmol/min/mg (splice variant v-O-GlcNAcase, fluorescein di(N-acetyl-beta-D-glucosaminide) as a substrate); Homo sapiens [Kim 2006]
- 2.035 µmol/min/mg (4-nitrophenyl N-acetyl-beta-D-glucosaminide as a substrate); Homo sapiens [Kim 2006]

Function:
- malfunction (enzyme knockout mice show nearly complete perinatal lethality associated with low circulating glucose and low liver glycogen stores. Enzyme loss leads to defects in metabolic homeostasis culminating in obesity and insulin resistance); Mus musculus [Keembiyehetty 2015]
- malfunction (enzyme loss in Drosophila globally impacts the epigenetic machinery allowing N-acetyl-D-glucosamine accumulation on RNA polymerase II and numerous chromatin factors including TRX, ASH1, and SET1); Drosophila melanogaster [Akan 2016]
- metabolism (caspase-3 efficiently cleaved O-GlcNAcase); Chlorocebus aethiops [Wells 2002]

Expression:
- down-regulated (neonatal rat cardiac myocytes (NRCM) are treated with 60 nmol/l O-GlcNAcase RNAi or Scr RNAi for 72 hours to knockdown O-GlcNAcase expression. Knockdown of O-GlcNAcase reduces posthypoxic cardiac myocyte injury); Rattus norvegicus [Ngoh 2009]

Localisation:
- cytoplasm; Chlorocebus aethiops [Gao 2001]
- cytosol; Cricetulus griseus, Rattus norvegicus [Wells 2002, Dong 1994]
- cytosol (predominantly localized); Homo sapiens [Wells 2002]
- nucleocytoplasm; Homo sapiens [Wells 2002]
- nucleoplasm (enriched in nuclei); Rattus norvegicus [Dong 1994]

Source tissue:
- brain; Bos taurus [Wells 2002]
- brain (expressed in every human tissue examined but is the highest in the brain, placenta, and pancreas); Homo sapiens [Gao 2001]
- cardiac myocyte; Rattus norvegicus [Ngoh 2009]
- cardiac myocyte (NRCM); Rattus norvegicus [Ngoh 2009]
- CHO-K1 cell; Cricetulus griseus [Wells 2002]
- COS-7 cell; Chlorocebus aethiops [Gao 2001]
- COS-7 cell (african green monkey kidney); Chlorocebus aethiops [Wells 2002]
- embryo; Mus musculus, Drosophila melanogaster [Keembiyehetty 2015, Selvan 2017]
- HEK-293 cell; Homo sapiens [Dorfmueller 2009]
- HeLa cell; Homo sapiens [Dorfmueller 2009, Kim 2006]
- HT-1080 cell; Homo sapiens [Dorfmueller 2009]
- HT-29 cell; Homo sapiens [Kim 2006]
- kidney (lowest expression in lung, liver, and kidney); Homo sapiens [Gao 2001]
- liver; Rattus norvegicus [Duran-Reyes 2010]
- liver (lowest expression in lung, liver, and kidney); Homo sapiens [Gao 2001]
- lung (lowest expression in lung, liver, and kidney); Homo sapiens [Gao 2001]
- MEF cell; Mus musculus [Keembiyehetty 2015]
- muscle; Rattus norvegicus [Duran-Reyes 2010]
- pancreas; Rattus norvegicus [Duran-Reyes 2010]
- pancreas (expressed in every human tissue examined but is the highest in the brain, placenta, and pancreas); Homo sapiens [Gao 2001]
- placenta (expressed in every human tissue examined but is the highest in the brain, placenta, and pancreas); Homo sapiens [Gao 2001]
- S2 cell; Drosophila melanogaster [Akan 2016]
- SH-SY5Y cell; Homo sapiens [Dorfmueller 2009]
- spleen (enzyme is ubiquitously present in all rat tissues); Rattus norvegicus [Dong 1994]
- U2-OS cell; Homo sapiens [Dorfmueller 2009]

Variants:
- C166S (site-directed mutagenesis); Mus musculus [Toleman 2006]
- C878S (site-directed mutagenesis, comparable level of O-GlcNAcase activity as wild-type enzyme); Mus musculus [Toleman 2006]
- C896W (site-specific mutagenesis, in the tryptic peptide LGCFEIAK (894-901). Site-specific mutagenesis of the C-terminal glycine and cysteine residues (G895A and C896W) present in the tryptic peptide LGCFEIAK (894901) causes little or no inhibition of O-GlcNAcase activity (72.3% of control and 129.9% of control, respectively)); Homo sapiens [Lee 2006]
- D174A (generated mutant, reveals severely impaired catalytic activity across a broad range of substrates alongside a pH-activity profile consistent with deletion of a key catalytic residue); Homo sapiens [Cetinbas 2006]
- D174N (site-directed mutagenesis); Mus musculus [Toleman 2006]
- D175A (generated mutant, significant decrease in catalytic efficiency with substrates bearing poor leaving groups (up to 3000fold), while for substrates bearing good leading groups the difference is much smaller (7fold). Mutant enzyme cleaves thioglycosides with essentially the same catalytic efficiency as the wild-type enzyme); Homo sapiens [Cetinbas 2006]
- D175A (site-directed mutagenesis); Mus musculus [Toleman 2006]
- D175N (inactive); Homo sapiens [Li 2017]
- D177N (site-directed mutagenesis); Mus musculus [Toleman 2006]
- D242A (site-directed mutant, 2800fold lower catalytic efficiency than wild-type); Bacteroides thetaiotaomicron [Dennis 2006]
- D242N (mutant is active on the substrate 4-methylumbelliferyl 2-acetamido-2-deoxy-beta-D-glucopyranoside, with an efficiency 320fold times lower than that of wild-type enzyme. D242 activates the 2-acetamido group for nucleophilic attack); Bacteroides thetaiotaomicron [He 2010]
- D242N (site-directed mutant); Bacteroides thetaiotaomicron [Dennis 2006]
- D243A (site-directed mutant, 110fold lower catalytic efficiency than wild-type); Bacteroides thetaiotaomicron [Dennis 2006]
- D243N (site-directed mutant); Bacteroides thetaiotaomicron [Dennis 2006]
- D243N (variant in which the general acid/base is impaired. D243 plays the role of general acid to aid departure of the leaving group. Crystals of the D242N variant grown at pH 8.5 with the substrate 4-methylumbelliferyl 2-acetamido-2-deoxy-beta-D-glucopyranoside, an intact trapped oxazoline intermediate is observed); Bacteroides thetaiotaomicron [He 2010]
- D297N (rather inactive mutant); Clostridium perfringens [Rao 2006]
- D298N (inactive); Clostridium perfringens [Mariappa 2015]
- D298N (inactive mutant which retains the ability to bind to O-GlcNAcylated peptides); Drosophila melanogaster [Selvan 2017]
- D298N (rather inactive mutant); Clostridium perfringens [Rao 2006]
- D401A (rather inactive mutant); Clostridium perfringens [Rao 2006]
- D401A (the mutant displays 5fold increase in KM and 2400fold decrease in kcat compared to the wild type enzyme); Drosophila melanogaster [Selvan 2017]
- D401A (the mutation abrogates the interactions with the N-acetyl-D-glucosamine O4 and O6 hydroxyl groups23); Clostridium perfringens [Mariappa 2015]
- DELTA1-350 (deletion construct comprising amino acids 1-350 of human O-GlcNAcase); Homo sapiens [Cetinbas 2006]
- DELTA250-345 (protein missing amino acids 250-345, due to the removal of exon 8); Mus musculus [Toleman 2006]
- DELTA250-398 (lacks amino acids 250-398 in the protein due to the specific excision of exons 8 and 9); Mus musculus [Toleman 2006]
- DELTA351-916 (deletion construct comprising amino acids 351-916 of human O-GlcNAcase); Homo sapiens [Cetinbas 2006]
- E130A (site-specific mutagenesis, in the tryptic peptide EYEIEFIYAISPGLDITFSNPK (128-149), retains almost full enzymatic activity (97.3% of control)); Homo sapiens [Lee 2006]
- F133V (site-specific mutagenesis, in the tryptic peptide EYEIEFIYAISPGLDITFSNPK (128-149), no O-GlcNAcase activity (3.3% of control)); Homo sapiens [Lee 2006]
- G895A (site-specific mutagenesis, in the tryptic peptide LGCFEIAK (894-901). Site-specific mutagenesis of the C-terminal glycine and cysteine residues (G895A and C896W) present in the tryptic peptide LGCFEIAK (894901) causes little or no inhibition of O-GlcNAcase activity (72.3% of control and 129.9% of control, respectively)); Homo sapiens [Lee 2006]
- N372A (site-directed mutant); Bacteroides thetaiotaomicron [Dennis 2006]
- N390A (as active as wild-type); Clostridium perfringens [Rao 2006]
- N396A (rather inactive mutant); Clostridium perfringens [Rao 2006]
- S138I (site-specific mutagenesis, in the tryptic peptide EYEIEFIYAISPGLDITFSNPK (128-149), exhibits greatly reduced activity (15.4% of control)); Homo sapiens [Lee 2006]
- v-O-GlcNAcase (variant OGlcNAcase, isoform lacking the C-terminal third of the full-length O-GlcNAcase); Homo sapiens [Kim 2006]
- V331C (mutation of Val331 to cysteine results in a mutant enzyme with unaltered steady-state kinetics compared with wild-type CpOGA); Clostridium perfringens [Dorfmueller 2009]
- W490A (mutant with less activity); Clostridium perfringens [Rao 2006]
- W490A (mutation of Trp490 to alanine results in a mutant enzyme that shows a 30fold reduction in Km when assayed with the pseudosubstrate 4-methylumbelliferyl-N-acetyl-beta-D-glucosaminide); Clostridium perfringens [Dorfmueller 2009]
- Y129F (site-specific mutagenesis, in the tryptic peptide EYEIEFIYAISPGLDITFSNPK (128-149), retains almost full enzymatic activity (90.5% of control)); Homo sapiens [Lee 2006]
- Y137F (site-directed mutant); Bacteroides thetaiotaomicron [Dennis 2006]
- Y282F (site-directed mutant); Bacteroides thetaiotaomicron [Dennis 2006]
- Y335F (rather inactive mutant); Clostridium perfringens [Rao 2006]

Subunits:
- dimer; Bacteroides thetaiotaomicron [Dennis 2006]
- dimer (x-ray crystallography); Homo sapiens [Elsen 2017]
- heterodimer (1 * 54000 (alpha-subunit) and 1 * 51000 (beta-subunit)); Rattus norvegicus [Dong 1994]
- monomer; Homo sapiens [Wells 2002]

Molecular weight:
- 103000 Da (gel filtration); Homo sapiens [Elsen 2017]
- 106000 Da (SDS-PAGE and sucrose density gradient); Rattus norvegicus [Dong 1994]
- 130000 Da (recombinant O-GlcNAcase, Coomassie blue staining following one-dimensional gel electrophoresis and Western blotting); Homo sapiens [Lee 2006]
- 135000 Da; Chlorocebus aethiops [Gao 2001]
- 51000 Da (1 * 54000 (alpha-subunit) and 1 * 51000 (beta-subunit)); Rattus norvegicus [Dong 1994]
- 54000 Da (1 * 54000 (alpha-subunit) and 1 * 51000 (beta-subunit)); Rattus norvegicus [Dong 1994]
- 65000 Da; Chlorocebus aethiops [Wells 2002]

pH optimum:
- 5-5.5 (D174N mutant displayed a reduced catalytic efficiency at the wild type enzyme's optimal pH as well as in the basic pH range. It exhibits a marked shift in pH optimum to the pH 5-5.5 range); Mus musculus [Toleman 2006]
- 6 (bell-shaped pH-activity profile); Bacteroides thetaiotaomicron [Dennis 2006]
- 6.4 (at pH below 5.0, it begins to lose activity dramatically, at pH 6 or higher, it maintains high activity); Rattus norvegicus [Dong 1994]
- 6.5 (assay at); Homo sapiens [Kim 2006]
- 6.5 (maximum activity); Homo sapiens [Macauley 2009]
- 6.5 (measured pH-values range from 4.5 to 9.0, hydrolysis of 4-nitrophenyl N-acetyl-beta-D-glucosaminide resembles a bell-shaped curve with the maximal catalytic efficiency at a pH of 6.5); Homo sapiens [Cetinbas 2006]
- 6.5-7 (optimum for the wild-type enzyme); Mus musculus [Toleman 2006]
- 7 (assay at); Homo sapiens, Mus musculus [Lee 2006, Toleman 2006]
- 7.4 (assay at); Homo sapiens [Cetinbas 2006, Greig 2009]

Temperature optimum:
- 37 °C (assay at); Homo sapiens, Mus musculus, Bacteroides thetaiotaomicron, Rattus norvegicus [Cetinbas 2006, Toleman 2006, Kim 2006, Macauley 2005b, Dennis 2006, Duran-Reyes 2010]
- 37 °C (assay at and most active at); Rattus norvegicus [Dong 1994]

Enzyme: EC 3.2.1.169: protein O-GlcNAcase.

References:
[Ngoh 2009] Ngoh, G.A.; Facundo, H.T.; Hamid, T.; Dillmann, W.; Zachara, N.E.; Jones, S.P. Unique hexosaminidase reduces metabolic survival signal and sensitizes cardiac myocytes to hypoxia/reoxygenation injury (2009), Circ. Res., 104, 41-49.
[Dorfmueller 2009] Dorfmueller, H.C.; Borodkin, V.S.; Schimpl, M.; van Aalten, D.M.F. GlcNAcstatins are nanomolar inhibitors of human O-GlcNAcase inducing cellular hyper-O-GlcNAcylation (2009), Biochem. J., 420, 221-227.
[Lee 2006] Lee, T.N.; Alborn, W.E.; Knierman, M.D.; Konrad, R.J. The diabetogenic antibiotic streptozotocin modifies the tryptic digest pattern for peptides of the enzyme O-GlcNAc-selective N-acetyl-beta-D-glucosaminidase that contain amino acid residues essential for enzymatic activity (2006), Biochem. Pharmacol., 72, 710-718.
[Cetinbas 2006] Cetinbas, N.; Macauley, M.S.; Stubbs, K.A.; Drapala, R.; Vocadlo, D.J. Identification of Asp174 and Asp175 as the Key Catalytic Residues of Human O-GlcNAcase by Functional Analysis of Site-Directed Mutants (2006), Biochemistry, 45, 3835-3844.
[Toleman 2006] Toleman, C.; Paterson, A.J.; Kudlow, J.E. Location and characterization of the O-GlcNAcase active site (2006), Biochim. Biophys. Acta, 1760, 829-839.
[Kim 2006] Kim, E.J.; Kang, D.O.; Love, D.C.; Hanover, J.A. Enzymatic characterization of O-GlcNAcase isoforms using a fluorogenic GlcNAc substrate (2006), Carbohydr. Res., 341, 971-982.
[Macauley 2009] Macauley, M.S.; Vocadlo, D.J. Enzymatic characterization and inhibition of the nuclear variant of human O-GlcNAcase (2009), Carbohydr. Res., 344, 1079-1084.
[Rao 2006] Rao, F.V.; Dorfmueller, H.C.; Villa, F.; Allwood, M.; Eggleston, I.M.; van Aalten, D.M. Structural insights into the mechanism and inhibition of eukaryotic O-GlcNAc hydrolysis (2006), EMBO J., 25, 1569-1578.
[Greig 2009] Greig, I.R.; Macauley, M.S.; Williams, I.H.; Vocadlo, D.J. Probing synergy between two catalytic strategies in the glycoside hydrolase O-GlcNAcase using multiple linear free energy relationships (2009), J. Am. Chem. Soc., 131, 13415-13422.
[He 2010] He, Y.; Macauley, M.S.; Stubbs, K.A.; Vocadlo, D.J.; Davies, G.J. Visualizing the Reaction Coordinate of an O-GlcNAc Hydrolase (2010), J. Am. Chem. Soc., 132, 1807-1809.
[Gao 2001] Gao, Y.; Wells, L.; Comer, F.I.; Parker, G.J.; Hart, G.W. Dynamic O-glycosylation of nuclear and cytosolic proteins: cloning and characterization of a neutral, cytosolic beta-N-acetylglucosaminidase from human brain (2001), J. Biol. Chem., 276, 9838-9845.
[Wells 2002] Wells, L.; Gao, Y.; Mahoney, J.A.; Vosseller, K.; Chen, C.; Rosen, A.; Hart, G.W. Dynamic O-glycosylation of nuclear and cytosolic proteins: further characterization of the nucleocytoplasmic beta-N-acetylglucosaminidase, O-GlcNAcase (2002), J. Biol. Chem., 277, 1755-1761.
[Macauley 2005b] Macauley, M.S.; Whitworth, G.E.; Debowski, A.W.; Chin, D.; Vocadlo, D.J. O-GlcNAcase uses substrate-assisted catalysis: kinetic analysis and development of highly selective mechanism-inspired inhibitors (2005), J. Biol. Chem., 280, 25313-25322.
[Dennis 2006] Dennis, R.J.; Taylor, E.J.; Macauley, M.S.; Stubbs, K.A.; Turkenburg, J.P.; Hart, S.J.; Black, G.N.; Vocadlo, D.J.; Davies, G.J. Structure and mechanism of a bacterial beta -glucosaminidase having O-GlcNAcase activity (2006), Nat. Struct. Mol. Biol., 13, 365-371.
[Duran-Reyes 2010] Duran-Reyes, G.; Pascoe-Lira, D.; Garcia-Macedo, R.; Medina-Navarro, R.; Rosales-Torres, A.M.; Vergara-Onofre, M.; Foyo-Niembro, E.; Gutierrez-Rodriguez, M.E.; Garcia-Gutierrez, M.T.; Valladares-Salgado, A.; Kumate, J.; Cruz, M. O-GlcNAc-selective-N-acetyl-beta-D-glucosaminidase activity and mRNA expression in muscle is related to glucosamine-induced insulin resistance (2010), Pharmacology, 85, 121-130.
[Dong 1994] Dong, D.L.; Hart, G.W. Purification and characterization of an O-GlcNAc selective N-acetyl-beta-D-glucosaminidase from rat spleen cytosol (1994), J. Biol. Chem., 269, 19321-19330.
[Mariappa 2015] Mariappa, D.; Selvan, N.; Borodkin, V.; Alonso, J.; Ferenbach, A.T.; Shepherd, C.; Navratilova, I.H.; van Aalten, D.M.F. A mutant O-GlcNAcase as a probe to reveal global dynamics of protein O-GlcNAcylation during Drosophila embryonic development (2015), Biochem. J., 470, 255-262 .
[Keembiyehetty 2015] Keembiyehetty, C.; Love, D.C.; Harwood, K.R.; Gavrilova, O.; Comly, M.E.; Hanover, J.A. Conditional knock-out reveals a requirement for O-linked N-acetylglucosaminase (O-GlcNAcase) in metabolic homeostasis (2015), J. Biol. Chem., 290, 7097-7113 .
[Akan 2016] Akan, I.; Love, D.C.; Harwood, K.R.; Bond, M.R.; Hanover, J.A. Drosophila O-GlcNAcase deletion globally perturbs chromatin O-GlcNAcylation (2016), J. Biol. Chem., 291, 9906-9919 .
[Elsen 2017] Elsen, N.L.; Patel, S.B.; Ford, R.E.; Hall, D.L.; Hess, F.; Kandula, H.; Kornienko, M.; Reid, J.; Selnick, H.; Shipman, J.M.; Sharma, S.; Lumb, K.J.; Soisson, S.M.; Klein, D.J. Insights into activity and inhibition from the crystal structure of human O-GlcNAcase (2017), Nat. Chem. Biol., 13, 613-615 .
[Selvan 2017] Selvan, N.; Williamson, R.; Mariappa, D.; Campbell, D.G.; Gourlay, R.; Ferenbach, A.T.; Aristotelous, T.; Hopkins-Navratilova, I.; Trost, M.; van Aalten, D.M.F. A mutant O-GlcNAcase enriches Drosophila developmental regulators (2017), Nat. Chem. Biol., 13, 882-887 .
[Li 2017] Li, B.; Li, H.; Hu, C.W.; Jiang, J. Structural insights into the substrate binding adaptability and specificity of human O-GlcNAcase (2017), Nat. Commun., 8, 666 .